Brain-derived neurotrophic factor signaling pathway
Post-traumatic stress disorder risk and brain-derived neurotrophic factor Val66Met. Lei Zhang, et al. World J Psychiatry. 2016 Mar 22;6(1):1-6. PMC4804258, Figure 1

Brain-derived neurotrophic factor signaling pathway. The binding of proBDNF to the p75NTR up-regulates c-Jun N-terminal kinase and nuclear factor κB, triggering apoptosis, axonal retraction, or the pruning of dendritic spines. The proBDNF is cleaved to generate mature BDNF via tPA/plasminogen. When BDNF binding to its receptors, the receptor tyrosine kinase TrkB becomes phosphorylated, leading to phosphorylation at various sites or activation of downstream pathways. Such activation shows at PI3K sites, which activates AKT, regulating cell survival. The activation of MAPK/ERK leads to cell growth and differentiation. The activation of PLC-γ pathway regulates IP3 receptor to release intracellular calcium stores, in turn to enhance CamK activity, regulating synaptic plasticity. All three pathways converge on transcription factor CREB, binging to certain DNA sequences called CRE, playing a key role in BDNF-induced gene expression. BDNF: Brain derived neurotrophic factor; PTSD: Post-traumatic stress disorder; tPA: Tissue-type plasminogen activator; CamK: Calmodulin kinase; CAMP: Cyclic adenosine monophosphate; CREB: CAMP response elements; CRE: CAMP response elements; AKT: Protein kinase B; IP3: Inositol trisphosphate.

Possible Homo sapiens genes, matched automatically to the figure's text: MAPK10, MAPK11, CAMK4, CAMK1, CAMK2A, MAPK9, NTRK2, MAPK13, CREM, PIK3CA, MAPK3, MAPK8, PIK3CG, PIK3R3, CREB3L2, BDNF, CAMK1D, CAMK2B, CAMK2D, CAMK2G, PIK3R6, CREB3, CREB1, ATF2, CREB3L4, AKT1, CREB3L3, CREB3L1, CAMK1G, NFKB1, NGFR, PIK3R5, PIK3CD, PIK3R4, MAPK14, MAPK1, AKT3, CREB5, AKT2, PIK3CB, MAPK12, ATF1
